HLA-C
Organism: Homo sapiens
Identifier: P10321
Protein name: HLA class I histocompatibility antigen, C alpha chain

Regulation collected from pathway and interaction resources:
CD47 (Leukocyte surface antigen CD47) acts on HLA-C [Cellinker, Wojtowicz2020; PMID 32822567]
Signalling regulators without a cited paper, each acts on HLA-C: ERBB2, KLRD1 [Ramilowski2015]
CIITA (MHC class II transactivator) induces transcription of HLA-C [SIGNOR, TRRUST; PMID 11053628]
HIVEP2 (Transcription factor HIVEP2) induces transcription of HLA-C [TRRUST, DoRothEA confidence D; PMID 1409593]
MYC (Myc proto-oncogene protein) induces transcription of HLA-C [SIGNOR, TRRUST, DoRothEA confidence D; PMID 8206526]
MYCN (N-myc proto-oncogene protein) induces transcription of HLA-C [TRRUST, DoRothEA confidence D; PMID 8895520]
Small molecules without a cited paper, each acts on HLA-C: 126941, 208908, 60750 [CancerDrugsDB]
Binding partners, no direction known: B2M [HINT, HPRD, IntAct, SPIKE; PMID 10429675, 10850706, 11323700, 24018270, 24990997, 27649529, 28649982, 28855257, 33740187, 33846289, 33961781, 34967442, 35587797, 35667438, 37330172, 2450918, 16189514]; CALR [HPRD, SPIKE; PMID 8769474, 16189514]; HLA-A [HINT, IntAct, SPIKE; PMID 17353931, 33961781, 17145710]; HLA-B [HINT, IntAct, SPIKE; PMID 17353931, 33961781, 17145710]; HSPA5 [BioGRID, HPRD; PMID 7957306]; TAP2 [HPRD, SPIKE; PMID 9551969, 16189514]; TAPBP [HPRD, Wang; PMID 8769474]

Intercellular roles and location: adhesion, cell adhesion, cell surface, cell surface ligand, extracellular, intracellular, ligand, plasma membrane, plasma membrane transmembrane, transmembrane, transmembrane predicted